MNXR168839: sphingolipid 8-(E/Z)-desaturase

Reaction: 2 Fe(II)-[cytochrome b5] (MNXM1090125) + an N-acyl-(4R)-4-hydroxysphinganine (MNXM1107874) + O2 (MNXM735438) = 2 Fe(III)-[cytochrome b5] (MNXM1090126) + a (4R,8Z)-4-hydroxysphing-8-enine ceramide (MNXM146462) + 2 H2O (WATER)
Not balanced or not checked.
Compounds:
- Fe(II)-[cytochrome b5] (MNXM1090125; rheaG:10438)
- an N-acyl-(4R)-4-hydroxysphinganine (MNXM1107874; chebi:31998), C19H38NO4*, charge 0, SMILES [*]C(=O)N[C@@H](CO)[C@H](O)[C@H](O)CCCCCCCCCCCCCC
- O2 (MNXM735438; chebi:15379), O2, charge 0, SMILES O=O
- Fe(III)-[cytochrome b5] (MNXM1090126; rheaG:10439)
- a (4R,8Z)-4-hydroxysphing-8-enine ceramide (MNXM146462; chebi:85951), C19H36NO4*, charge 0, SMILES [*]C(=O)N[C@@H](CO)[C@H](O)[C@H](O)CCC/C=C\CCCCCCCCC
- H2O (WATER; mnx:WATER), H2O, charge 0, SMILES [H]O[H]
EC numbers: 1.14.19.29 (sphingolipid 8-(E/Z)-desaturase)

The same reaction in each source database:
- Rhea 46272: an N-acyl-(4R)-4-hydroxysphinganine + 2 Fe(II)-[cytochrome b5] + O2 + 2 H(+) = a (4R,8Z)-4-hydroxysphing-8-enine ceramide + 2 Fe(III)-[cytochrome b5] + 2 H2O
